Nitrate reduction (assimilation) in Escherichia coli O8 (strain IAI1)

Class: Nitrogen metabolism

Member: Cytochrome c-552, gene nrfA (ECIAI1_4304), UniProt B7M7Y3, EC 1.7.2.2
  6 Fe(III)-[cytochrome c] + NH4(+) + 2 H2O = 6 Fe(II)-[cytochrome c] + nitrite + 8 H(+) [RHEA:13089]
  Cofactors: Ca(2+), heme c
  Location: Periplasm
  Evidence for the pathway: by sequence model
